a 5'-end (N(2),N(7)-dimethyl 5'-triphosphoguanosine)-ribonucleoside in mRNA (cpd43150) in ModelSEED biochemistry

Formed in:
- S-Adenosyl-L-methionine + a 5'-end (N(7)-methyl 5'-triphosphoguanosine)-ribonucleoside in mRNA <=> S-Adenosyl-homocysteine + H+ + a 5'-end (N(2),N(7)-dimethyl 5'-triphosphoguanosine)-ribonucleoside in mRNA (rxn56359)
Consumed in:
- S-Adenosyl-L-methionine + a 5'-end (N(2),N(7)-dimethyl 5'-triphosphoguanosine)-ribonucleoside in mRNA <=> S-Adenosyl-homocysteine + H+ + a 5'-end (N(2),N(2),N(7)-trimethyl 5'-triphosphoguanosine)-(ribonucleoside) in mRNA (rxn56360)